Compound: Pederin
KEGG compound C15760

Properties:
- Formula: C25H45NO9
- Exact mass: 503.3094
- Mol weight: 503.63
- Sequence: 0 Mak  1 Mte  2 Mak  3 Man  4 Gly  5 Mak  6 Mtk  7 Mak
- Type: PKNRP
- Organism: Unknown; Symbiont bacterium of Paederus fuscipes
- Gene: pedF [UP:Q6VT95]; pedH [UP:Q6VT93];

Cross-references:
- CAS: 27973-72-4
- PubChem: 47205086
- ChEBI: 78591
- J-GLOBAL: J37.119J
